A compound

## Properties
- Formula: C19H31FO
- Exact mass: 294.2359
- Mol weight: 294.45

Name of this compound: 3beta-Fluoro-5alpha-androstan-17beta-ol
KEGG compound C15330

## Cross-references
- PubChem: 17396327
- NIKKAJI: J2.793.874D
